# HmcR regulon

Organism: Desulfomicrobium baculatum DSM 4028
Source: RegPrecise 3
Regulator type: Transcription factor
Size: 10 genes in 1 operons
Method: comparative genomics reconstruction; positions are relative to the first gene's start codon

Regulated operons:
Operon hmcA-hmcB-hmcC-hmcD-hmcE-hmcF-Dbac_0574-Dbac_0575-Dbac_0576-hmcR
  Site: TTCTATACCTCCGAGGTCGGAAT at -194 (score 4.6)
  hmcA (Dbac_0568): High-molecular-weight cytochrome c precursor
  hmcB (Dbac_0569): 4Fe-4S ferredoxin iron-sulfur binding domain protein
  hmcC (Dbac_0570): Ni/Fe-hydrogenase 2 B-type cytochrome subunit
  hmcD (Dbac_0571): hmc operon protein 4
  hmcE (Dbac_0572): hmc operon protein 5
  hmcF (Dbac_0573): protein of unknown function DUF224 cysteine-rich region domain protein
  Dbac_0574: Universal stress protein family
  Dbac_0575: response regulator receiver protein
  Dbac_0576: multi-sensor signal transduction histidine kinase
  hmcR (Dbac_0577): Transcriptional regulator, BadM/Rrf2 family

Biological process: Energy metabolism
Regulator family: Rrf2
Regulator locus tag: Dbac_0577
Regulog: HmcR - Desulfovibrionales
